ilginatinib
Type: synthetic organic

Targets:
- Janus kinase 1 [JAK1] (inhibitor, inhibition; pIC50 7.5; human; PMID 22829185)
- Janus kinase 2 [JAK2] (inhibitor, inhibition; pIC50 9.1; human; PMID 22829185)
- Janus kinase 3 [JAK3] (inhibitor, inhibition; pIC50 7.4; human; PMID 22829185)
- tyrosine kinase 2 [TYK2] (inhibitor, inhibition; pIC50 7.7; human; PMID 22829185)